MNXR133074: CTP synthase (glutamine hydrolyzing)

Reaction: UTP (MNXM1101474) + ATP (MNXM3) + hydroxylamine (MNXM730229) = N4-Hydroxyl-CTP (MNXM164993) + ADP (MNXM40333) + phosphate (MNXM9)
Not balanced or not checked.
EC numbers: 6.3.4.2 (CTP synthase (glutamine hydrolyzing))

The same reaction in each source database:
- SABIO-RK 6951: ATP + UTP + Hydroxylamine = ADP + Phosphate + N4-Hydroxyl-CTP
